MNXR126222: ATP:1,6-anhydro-N-acetylmuramate 6-phosphotransferase

Reaction: N-acetyl-beta-D-muramate 6-phosphate + H(+) + ADP = 1,6-anhydro-N-acetyl-beta-muramate + ATP + H2O
Mass and charge balanced.
EC numbers: 2.7.1.170 (anhydro-N-acetylmuramic acid kinase)

The same reaction in each source database:
- KEGG R09640 (ATP:1,6-anhydro-N-acetylmuramate 6-phosphotransferase): ATP + 1,6-Anhydro-N-acetyl-beta-muramate + H2O <=> ADP + N-Acetyl-beta-muramate 6-phosphate
- KEGG R12755 (ATP:1,6-anhydro-N-acetyl-beta-muramate 6-phosphotransferase): ATP + 1,6-Anhydro-N-acetyl-beta-muramate + H2O <=> ADP + N-Acetylmuramic acid 6-phosphate
- MetaCyc RXN0-4621: 1,6-anhydro-N-acetyl-beta-D-muramate + ATP + H2O => H+ + N-acetyl-D-muramate 6-phosphate + ADP
- Rhea 24952: 1,6-anhydro-N-acetyl-beta-muramate + ATP + H2O = N-acetyl-D-muramate 6-phosphate + ADP + H(+)
- SABIO-RK 12871: ATP + H2O + 1,6-Anhydro-N-acetyl-beta-muramate = ADP + N-Acetylmuramate 6-phosphate
- ModelSEED rxn16484 (ATP:1,6-anhydro-N-acetylmuramate 6-phosphotransferase; ATP:1,6-anhydro-N-acetyl-beta-muramate 6-phosphotransferase; AnmK; R09640; anhMurNAc kinase; anhydro-N-acetylmuramic acid kinase): H2O + ATP + 1,6-Anhydro-N-acetyl-beta-muramate = ADP + H+ + N-Acetyl-beta-muramate 6-phosphate
